PhoB-Phosphorylated DNA-binding transcriptional dual regulator (Phosphate regulon transcriptional regulatory protein PhoB, phoB, UniProt P0AFJ5)

Organism: Escherichia coli K-12
Cofactors: Phosphate

Function
This protein is a positive regulator for the phosphate regulon. Transcription of this operon is positively regulated by PhoB and PhoR when phosphate is limited.

Reactions it takes part in
phoB + CreC sensory histidine kinase - phosphorylated + PhoR sensory histidine kinase - phosphorylated => PhoB-Phosphorylated DNA-binding transcriptional dual regulator